[histone H3]-dimethyl-L-lysine9 demethylase
EC 1.14.11.65
Class: Oxidoreductases > Acting on paired donors, with incorporation or reduction of molecular oxygen > With 2-oxoglutarate as one donor, and incorporation of one atom of oxygen into each donor
Systematic name: [histone H3]-N6,N6-dimethyl-L-lysine9,2-oxoglutarate:oxygen oxidoreductase
Also called: KDM3A (gene name); KDM3B (gene name); JMJD1A (gene name); JMJD1B (gene name); JHDM2A (gene name); JHDM2B (gene name); KDM7B (gene name); PHF8 (gene name); HR (gene name)

Reaction:
- a [histone H3]-N6,N6-dimethyl-L-lysine9 + 2 2-oxoglutarate + 2 O2 = a [histone H3]-L-lysine9 + 2 succinate + 2 formaldehyde + 2 CO2 (overall reaction)
- (1a) a [histone H3]-N6,N6-dimethyl-L-lysine9 + 2-oxoglutarate + O2 = a [histone H3]-N6-methyl-L-lysine9 + succinate + formaldehyde + CO2
- (1b) a [histone H3]-N6-methyl-L-lysine9 + 2-oxoglutarate + O2 = a [histone H3]-L-lysine9 + succinate + formaldehyde + CO2

Reactions in KEGG:
- Protein N6,N6-dimethyl-L-lysine + 2 2-Oxoglutarate + 2 Oxygen <=> Protein lysine + 2 Succinate + 2 Formaldehyde + 2 CO2 (R10056)
- Protein N6,N6-dimethyl-L-lysine + 2-Oxoglutarate + Oxygen <=> Protein N6-methyl-L-lysine + Succinate + Formaldehyde + CO2 (R09510)
- Protein N6-methyl-L-lysine + 2-Oxoglutarate + Oxygen <=> Protein lysine + Succinate + Formaldehyde + CO2 (R09511)

Substrates:
- [histone H3]-N6,N6-dimethyl-L-lysine9; 2-oxoglutarate; O2; [histone H3]-N6-methyl-L-lysine9

Products:
- [histone H3]-L-lysine9; succinate; formaldehyde; CO2; [histone H3]-N6-methyl-L-lysine9

Comment:
- Requires iron(II). This entry describes a group of enzymes that demethylate N-methylated Lys-9 residues in the tail of the histone protein H3 (H3K9). This lysine residue can exist in three methylation states (mono-, di- and trimethylated), but this group of enzymes only act on the the di- and mono-methylated forms. The enzymes are dioxygenases and act by hydroxylating the methyl group, forming an unstable hemiaminal that leaves as formaldehyde. cf. EC 1.14.11.66, [histone H3]-trimethyl-L-lysine9 demethylase.

Orthologs:
- [histone H3]-dimethyl-L-lysine9 demethylase (PHF8, JHDM1F, K19415): human PHF8
- [histone H3]-dimethyl-L-lysine9 demethylase (KDM7A, JHDM1D, K11445): human KDM7A
- [histone H3]-dimethyl-L-lysine9 demethylase (HR, K00478): human HR
- [histone H3]-dimethyl-L-lysine9 demethylase (KDM3, K15601): human KDM3B, KDM3A; Arabidopsis AT1G09060, AT1G11950, AT1G62310, IBM1, AT4G00990, B160

History:
- EC 1.14.11.65 created 2019

References:
- Yamane K et al. JHDM2A, a JmjC-containing H3K9 demethylase, facilitates transcription activation by androgen receptor. Cell 125:483-95 (2006) PMID:16603237
- Loh YH et al. Jmjd1a and Jmjd2c histone H3 Lys 9 demethylases regulate self-renewal in embryonic stem cells. Genes Dev 21:2545-57 (2007) PMID:17938240
- Feng W et al. PHF8 activates transcription of rRNA genes through H3K4me3 binding and H3K9me1/2  demethylation. Nat Struct Mol Biol 17:445-50 (2010) PMID:20208542
- Kuroki S et al. Epigenetic regulation of mouse sex determination by the histone demethylase Jmjd1a. Science 341:1106-9 (2013) PMID:24009392
- Liu L et al. Hairless is a histone H3K9 demethylase. FASEB J 28:1534-42 (2014) PMID:24334705
